SynGO synapse annotation of Nrg1
GO-CAM causal activity model. Organism: Mus musculus.
Rationale: Fig.3: "Cell aggregation assay using NRG-expressing COS7." - "NRGb1-expressing COS7 cells showed a markedaggregation in contrast to the parental COS7 cells, impli-cating a homophilic adhesive activity on the part ofNRGb1. Furthermore, cell aggregation activity ofNRGb1-expressing COS7 cells was inhibited by theNRG antibody, ANB104 (5 mg/ml), that recognizes anIg-like domain of NRG." Fig. 7: "An electron micrograph of the synaptic junction in cerebellar sections. Subcellular localization of NRGb1. Immuno-gold electron microscope analysis using ANB101 (A and B) and ANB102 (C) antibodies revealed that NRGb1 molecules were localized in a glomerulus of the granular layer, either postsynaptically in the dendritic profiles(A), or presynaptically in the mossy fiber terminals (B), and occasionally in the synaptic clefts (C)." Summary: the authors show expression of NRG1 in pontine nuclei (presynaptic neurons) and cerebellar granule cells (postsynaptic neurons). Immuno-EM shows NRG1 localization in pre-and postsynaptic elements located in the granular layer of the cerebellum (has mossy fiber/granule cell synapses). Sometimes gold particles are found in the synaptic cleft. Fig.3 NRG1 is shown to possess homophilic adhesive properties. The model is that some NRG1 is located at the pre- and postsynaptic specialization membrane and has a function in membrane adhesion.. Experimental description: - "To identify the location of NRG protein at the ultrastructural level, adult mice were perfused with 0.1% picric acidcontaining PLP ...." - "PCR Cloning of Mouse NRG and PlasmidConstruction for Expression..."

Annotated activities:
1. activity of Nrg1 [PMID 10686589]
   part of: synaptic membrane adhesion (occurs in mossy fiber rosette) [PMID 10686589]

Gene products: Nrg1